Pathway figure: Schematic showing the possible integration of emerging, mass spectrometry-based technologies into the untargeted metabolomic pipeline
Paper: After the Feature Presentation: Technologies Bridging Untargeted Metabolomics and Biology. Kevin Cho, et al. Curr Opin Biotechnol. ;0:143-148. PMC4111999, F1
Possible Homo sapiens genes, matched automatically to the figure's text: AR, IDS, HLA-DRB1

Caption: Schematic showing the possible integration of emerging, mass spectrometry-based technologies into the untargeted metabolomic pipeline. The workflow starts with a features table that is output from LC/MS-based untargeted metabolomics. Features likely representing naturally occurring isotopes, adducts, and fragments of a single compound can be grouped by using the CAMERA software. After data reduction, mass-to-charge ratios can be searched in databases and interesting candidates chosen as targets for structural identification. Alternatively, the data can be analyzed by mummichog to find candidates that map onto related pathways. After acquiring MS2 data for features of interest, the spectra can be deconvolved by decoMS2 and matched against the MS2 of authentic standards. These pathway enrichments and identifications can be used to guide further experimentation that involve construction of standard curves to determine absolute concentrations, stable-isotope analysis to calculate metabolic flux, and mass spectrometry-based imaging to localize metabolites within biological tissues.
